Relations of Homo sapiens ETFDH in Comparative Toxicogenomics Database, through Pathway Commons
This database curates links between chemicals and genes. Its gene-to-gene pairs are inferred by rule, often only because both genes are linked to the same chemical, so the cited papers may not show a direct effect.

ETFDH has its expression controlled by NOG [PMID 27188386]; TGFB1 [PMID 30165855].
ETFDH is affected by 17beta-estradiol [PMID 30165855]; 2-palmitoylglycerol [PMID 37199045]; Arsenic [PMID 25304211, 32525701]; Bisphenol B [PMID 34186270]; CH-223191 [PMID 28655636]; Lactic Acid [PMID 30851411]; N(alpha)-methyl-L-tryptophan [PMID 31054353]; Resveratrol [PMID 23557933]; acrylamide [PMID 32763439]; aflatoxin B1 [PMID 20106945]; all-trans-retinoic acid [PMID 23724009]; atrazine [PMID 22378314]; benzo[a]pyrene [PMID 32234424]; bisphenol F [PMID 34186270]; carbamazepine [PMID 25979313]; copper(II) sulfate [PMID 19549813]; cyclosporin A [PMID 19770486, 20106945, 23830897, 25562108]; dicrotophos [PMID 28302478]; disodium selenite [PMID 18175754]; dorsomorphin [PMID 27188386]; doxorubicin [PMID 19915844, 26873546, 29803840]; fenofibrate [PMID 25572481]; isotretinoin [PMID 20436886]; ivermectin [PMID 32959892]; lipopolysaccharide [PMID 31059760].
ETFDH is affected by paracetamol [PMID 25704631, 31059760]; perfluorooctanoic acid [PMID 28511854, 37738295]; phenylmercury acetate [PMID 26272509, 27188386]; sunitinib [PMID 31533062]; temozolomide [PMID 31758290]; urethane [PMID 28818685]; valproic acid [PMID 17292431, 23179753, 24935251, 25064622, 25979313, 26272509 and 2 more]; vorinostat [PMID 27188386].